Candidate Homo sapiens genes, from OCR of the figure and alias matching: MINDY1, CDC42, RHOB, RHOC, RHOA
Candidate Mus musculus genes, from OCR of the figure and alias matching: Mindy1, Cdc42, Rhob, Rhoc, Rhoa

Caption: The mechanism of YAP regulation in bladder cancer. a: Mutation of G12/13 can significantly increase the transcriptional activity of YAP/TAZ by upregulating the RhoGEF-Rho GTPase cascade. b: MINDTY1 increases its stability and avoids degradation by removing the ubiquitin chain from YAP. c: ECM stiffness increases the nuclear localization of YAP by activating the integrin-FAK-CDC42-PP1A signaling pathway to dephosphorylate YAP.
Paper: Clinical potential of the Hippo-YAP pathway in bladder cancer. Xin Cheng, et al. Front Oncol. 2022;12:925278. PMC9336529, F3
Pathway figure: Clinical potential of the Hippo-YAP pathway in bladder cancer
